1-cyano-2-hydroxy-3-butene
Rattus norvegicus, Comparative Toxicogenomics Database, MeSH C055903

1-cyano-2-hydroxy-3-butene results in increased expression of mRNA:
- Gsta2, Gsta3, Gsta5 (PMID 11446830)

1-cyano-2-hydroxy-3-butene results in increased expression of protein:
- Gsta3, Gsta5 (PMID 11446830)

1-cyano-2-hydroxy-3-butene results in decreased expression of protein modified form:
- Alb (PMID 17169977)

1-cyano-2-hydroxy-3-butene results in increased activity of protein:
- Nqo1 (PMID 11446830)

Interactions in context:
- [indole-3-carbinol co-treated with 1-cyano-2-hydroxy-3-butene] results in increased expression of CYP1A1 mRNA (PMID 11446830)
- [indole-3-carbinol co-treated with 1-cyano-2-hydroxy-3-butene] results in increased expression of GSTA2 mRNA (PMID 11446830)
- [indole-3-carbinol co-treated with 1-cyano-2-hydroxy-3-butene] results in increased expression of GSTA3 mRNA (PMID 11446830)
- [indole-3-carbinol co-treated with 1-cyano-2-hydroxy-3-butene] results in increased expression of GSTA3 protein (PMID 11446830)
- [indole-3-carbinol co-treated with 1-cyano-2-hydroxy-3-butene] results in increased expression of GSTA5 mRNA (PMID 11446830)
- [indole-3-carbinol co-treated with 1-cyano-2-hydroxy-3-butene] results in increased expression of GSTA5 protein (PMID 11446830)
